DNA-PK
Signalling relations curated in SPIKE. Organism: Homo sapiens.

Complex with members: PRKDC, XRCC6
Upstream: ABL1 inhibits (-) DNA-PK by phosphorylation, acting on PRKDC [Shaul 2005, PMID 15686624] [Yuan 1997, PMID 9295282] [Kharbanda 1997, PMID 9109492]
Upstream: HSF1 activates (+) DNA-PK by physical interaction, acting on PRKDC [Yang 2003, PMID 12919958]
Upstream: ATM activates (+) DNA-PK by phosphorylation, acting on PRKDC. Reported by David Chen in the ATW05. DNA-PKcs is phosphorylated on T2609 and S2056. [Chen 2007, PMID 17189255]
Upstream: EGFR activates (+) DNA-PK by physical interaction, acting on PRKDC. DNA-PK might be activated by EGFR-dependent phosphorylation. [Dittmann 2008, PMID 18237807] [Dittmann 2008, PMID 18789131]
Downstream: DNA-PK activates (+) NHEJ secondary complex by phosphorylation, acting on XRCC4 [Lees-Miller 2003, PMID 14726021]
Downstream: DNA-PK inhibits (-) MAPK8 by phosphorylation [Park 2001, PMID 11749722]
Downstream: DNA-PK activates (+) NFkB by phosphorylation, acting on NFkB_sub_I [Sabatel 2011, PMID 21872579]
Downstream: DNA-PK activates (+) NFKBIA by phosphorylation [Sabatel 2011, PMID 21872579]
Downstream: DNA-PK activates (+) TDP1 by phosphorylation [Das 2009, PMID 19851285]
Downstream: DNA-PK activates (+) Lig_IV - XRCC4 by phosphorylation, acting on LIG4 [Wang 2004, PMID 15194694]
Downstream: DNA-PK activates (+) DCLRE1C by phosphorylation [Lees-Miller 2003, PMID 14726021]
Downstream: DNA-PK activates (+) H2AX by phosphorylation [An 2010, PMID 20205745] [Stiff 2004, PMID 15059890]
Downstream: DNA-PK activates (+) AKT2 by phosphorylation [Boehme 2008, PMID 18505846]
Downstream: DNA-PK activates (+) AKT1 by phosphorylation. DNA-PK target seems to be AKT beta (AKT2) more than AKT1 [Dragoi 2005, PMID 15678105] [Boehme 2008, PMID 18505846]
Downstream: DNA-PK inhibits (-) TRIM28 by phosphorylation [Tomimatsu 2009, PMID 19444312]
Downstream: DNA-PK regulates (effect not stated) HNRNPU by phosphorylation [Berglund 2009, PMID 19351595]
Downstream: DNA-PK inhibits (-) EIF2AK4 by phosphorylation [Powley 2009, PMID 19451221]